Caption: N-terminal tau truncation: a common mechanism linking sporadic AD pathogenesis and diabetes. Proposed role of N-terminal tau cleavage correlating sAD and diabetes. An imbalance in IR signaling (diabetes) and APP/Aβ dysmetabolisms (AD) trigger the apoptotic pathway, including caspase(s) activation [,] and consequent N-terminal tau truncation with generation of the 20–22 kDa NH2htau peptide. The NH2htau promotes the APP/Aβ misprocessing [,] and perpetuates/amplifies the neurodegenerative process by means of feedback forward mechanism.
Paper: Tau Cleavage Contributes to Cognitive Dysfunction in Strepto-Zotocin-Induced Sporadic Alzheimer’s Disease (sAD) Mouse Model. Valentina Latina, et al. Int J Mol Sci. 2021 Nov;22(22):12158. PMC8618605, F10
Pathway figure: Tau Cleavage Contributes to Cognitive Dysfunction in Strepto-Zotocin-Induced Sporadic Alzheimer’s Disease (sAD) Mouse Model
